Curated chemical-gene interactions, Comparative Toxicogenomics Database
Organism: Macaca mulatta

The compound results in increased expression of mRNA:
- GRIA2, GRIA3 (PMID 17141476)

The compound results in decreased expression of mRNA:
- GRIA1 (PMID 17141476)

Compound: Clozapine (MeSH D003024)
